FNBP4 (Homo sapiens): relations recorded in Comparative Toxicogenomics Database
Gene-to-gene relations here were derived automatically, often by joining two papers through a shared chemical. They need not mean that one gene acts on the other.

FNBP4 has its expression controlled by INS [PMID 28628672].
FNBP4 has its state changed by OGA.
FNBP4 is affected by (-)-demecolcine [PMID 23649840]; 2-methylcholine [PMID 21179406]; 3-isobutyl-1-methyl-7H-xanthine [PMID 28628672]; Arsenic Trioxide [PMID 20458559]; FR900359 [PMID 37730182]; Lactic Acid [PMID 30851411]; N(alpha)-methyl-L-tryptophan [PMID 31054353]; Vincristine [PMID 23649840]; Vitamin E [PMID 19244175]; aristolochic acid A [PMID 33212167]; benzo[a]pyrene [PMID 27901495]; benzo[a]pyrene diol epoxide I [PMID 19150397, 20018196]; bisphenol A [PMID 28628672, 29275510, 31601247, 32156529, 33221593]; cadmium atom [PMID 35301059]; caffeine [PMID 35688186]; chlorpyrifos [PMID 26299976]; cisplatin [PMID 27594783]; cobalt dichloride [PMID 19376846]; copper(II) sulfate [PMID 19549813]; coumarin [PMID 35688186]; cyclosporin A [PMID 20106945]; dexamethasone [PMID 28628672]; doxorubicin [PMID 29803840]; enzyme inhibitor [PMID 23301498]; formaldehyde [PMID 20655997].
FNBP4 is affected by hydrogen peroxide [PMID 18951874]; indometacin [PMID 28628672]; ivermectin [PMID 32959892]; leflunomide [PMID 28988120]; mercury dichloride [PMID 27188386]; methylmercury chloride [PMID 28001369]; phenobarbital [PMID 19159669, 23091169]; quercetin [PMID 35688186]; ribonucleotide; temozolomide [PMID 31758290]; theophylline [PMID 18951874]; thimerosal [PMID 27188386]; tris(2-butoxyethyl) phosphate [PMID 29024780]; valproic acid [PMID 23179753, 24383497, 24935251, 25979313]; vorinostat [PMID 27188386].